# MSN2 regulon

Organism: Saccharomyces cerevisiae S288C
Source: Gene Ontology annotations (SGD)

Activated targets (6):
- TPS1 (S000000330), alpha,alpha-trehalose-phosphate synthase (UDP-forming) TPS1: target of positive regulation of transcription by RNA polymerase II, genetic interaction, during or as part of cellular response to heat, PMID 20398213
- CTT1 (S000003320), catalase T: target of positive regulation of transcription by RNA polymerase II, genetic interaction, during or as part of cellular response to heat, PMID 20398213
- ALD3 (S000004779), aldehyde dehydrogenase (NAD(+)) ALD3: target of positive regulation of transcription by RNA polymerase II, genetic interaction, during or as part of cellular response to heat, PMID 20398213
- PNS1 (S000005687), Pns1p: target of positive regulation of transcription by RNA polymerase II, genetic interaction, during or as part of cellular response to heat, PMID 20398213
- AMS1 (S000003124), alpha-mannosidase: target of positive regulation of transcription by RNA polymerase II, genetic interaction, PMID 26947009; target of positive regulation of transcription by RNA polymerase II, genetic interaction, during or as part of cellular response to nitrogen starvation, PMID 26947009
- AYR1 (S000001386), acylglycerone-phosphate reductase: target of positive regulation of transcription by RNA polymerase II, genetic interaction, PMID 27637775

Targets with no stated sign (3):
- PHM8 (S000000839), bifunctional nucleotidase/lysophosphatidic acid phosphatase: target of DNA-binding transcription factor activity, RNA polymerase II-specific, direct assay, PMID 23435728
- SPS100 (S000001181), Sps100p: target of DNA-binding transcription factor activity, RNA polymerase II-specific, direct assay, PMID 23435728
- RTN2 (S000002363), Rtn2p: target of DNA-binding transcription factor activity, RNA polymerase II-specific, direct assay, PMID 23435728

Regulator gene: S000004640, stress-responsive transcriptional activator MSN2
